MNXR145227: 2,6-dioxo-6-phenylhexa-3-enoate hydrolase

Reaction: (2E)-2-hydroxypenta-2,4-dienoate (MNXM1107795) + 2 H(+) (MNXM1) + formate (MNXM39) = 2-hydroxy-6-oxohexa-2,4-dienoic acid (MNXM726699) + H2O (WATER)
Mass and charge balanced.
Compounds:
- (2E)-2-hydroxypenta-2,4-dienoate (MNXM1107795; chebi:60886), C5H5O3, charge -1, SMILES C=C/C=C(/O)C(=O)[O-]
- H(+) (MNXM1; mnx:PROTON), H, charge 1, SMILES [H+]
- formate (MNXM39; chebi:15740), CHO2, charge -1, SMILES [H]C(=O)[O-]
- 2-hydroxy-6-oxohexa-2,4-dienoic acid (MNXM726699; chebi:17236), C6H6O4, charge 0, SMILES O=CC=CC=C(O)C(=O)O
- H2O (WATER; mnx:WATER), H2O, charge 0, SMILES [H]O[H]
EC numbers: 3.1.1; 3.7.1.8 (2,6-dioxo-6-phenylhexa-3-enoate hydrolase)

The same reaction in each source database:
- SABIO-RK 12368: H2O + 2-Hydroxy-6-oxohexa-2,4-dienoate = Formate + 2-Hydroxy-2,4-pentadienoate
